Tmprss12 (MGI:MGI:1922252)
Organism: Mus musculus
Type: Gene Ontology causal activity model

Annotated activities:
- Tmprss12 acts causally upstream of or within protein processing (input Adam3) [mutant phenotype: PMID 32529245]
- Tmprss12 acts causally upstream of or within sperm motility [mutant phenotype: PMID 32529245]
- Tmprss12 acts causally upstream of or within binding of sperm to zona pellucida [mutant phenotype: PMID 32529245]
Other statements:
- Tmprss12 (located in acrosomal vesicle) [direct assay: PMID 32529245]